2-(6-((3,4-dihydro-2H-chromen-2-ylmethyl)amino)hexyl)tetrahydro-1H-pyrrolo(1,2-c)imidazole-1,3(2H)-dione
Rattus norvegicus, Comparative Toxicogenomics Database, MeSH C570401

Interactions in context:
- 2-(6-((3,4-dihydro-2H-chromen-2-ylmethyl)amino)hexyl)tetrahydro-1H-pyrrolo(1,2-c)imidazole-1,3(2H)-dione binds to and results in increased activity of HTR1A protein (PMID 22029386)

Effects on cell and tissue processes:
- 2-(6-((3,4-dihydro-2H-chromen-2-ylmethyl)amino)hexyl)tetrahydro-1H-pyrrolo(1,2-c)imidazole-1,3(2H)-dione inhibits the reaction [[Oxygen deficiency co-treated with Glucose deficiency] results in increased cell death], in Hippocampus, Cells, Cultured (PMID 22029386)
